Data on one enzyme class from the literature (BRENDA) (part 13 of 24)

IC50 (continued):
- 0.00012 mM for furan-2-carboxylic acid (3-[5-(4H-[1,2,4]triazol-3-yl)-1H-indazol-3-yl]-phenyl)-amide; Homo sapiens [Shaw 2008]
- 0.000126 mM for [3-amino-2-(2,4-difluorophenyl)-1-oxidopyridin-4-yl](2,4-difluorophenyl)methanone; Homo sapiens [Lumeras 2009]
- 0.000126 mM for N-(3,3-dimethylbutyl)-4-[4-(4-fluorophenyl)-2-(methylsulfanyl)-1H-imidazol-5-yl]pyridin-2-amine; Homo sapiens [Laufer 2008]
- 0.00013 mM for 2-[(2,4-difluorophenyl)amino]-10,11-dihydro-5H-dibenzo[a,d][7]annulen-5-one; Mammalia [Karcher 2009]
- 0.00013 mM for 2-[(2-amino-4-fluorophenyl)amino]-10,11-dihydro-5H-dibenzo[a,d][7]annulen-5-one; Mammalia [Karcher 2009]
- 0.00013 mM for N-[5-(ethylcarbamoyl)-2-methylphenyl]-4-methyl-2-(propylamino)-1,3-thiazole-5-carboxamide; Homo sapiens [Hynes 2008]
- 0.000139 mM for N-benzyl-4-[4-(4-fluorophenyl)-2-(methylsulfanyl)-1H-imidazol-5-yl]pyridin-2-amine; Homo sapiens [Laufer 2008]
- 0.00014 mM for 3-[[4-(4-fluorophenyl)-5-(2-[[(1S)-1-phenylethyl]amino]pyrimidin-4-yl)-1H-imidazol-1-yl]methyl]benzonitrile; Homo sapiens [Kim 2008]
- 0.00014 mM for 5-bromo-N-[3-chloro-2-(4-prop-2-yn-1-ylpiperazin-1-yl)phenyl]furan-2-carboxamide; Homo sapiens [Shin 2009]
- 0.00014 mM for N-(2-chloro-6-methylphenyl)-2-(ethylamino)-1,3-thiazole-5-carboxamide; Homo sapiens [Hynes 2008]
- 0.00014 mM for N-[5-tert-butyl-2-methoxy-3-[(methylsulfonyl)amino]phenyl]-3-(4-[N-[2-(dimethylamino)-2-methylpropyl]glycyl]-2,3-dihydro-1H-1,2,3-triazol-1-yl)-4-methylbenzamide (IC50 with THP-1 cells); Homo sapiens [Cogan 2008]
- 0.00014 mM for N-sec-butyl-5-(5-nitrothiazol-2-ylthio)-1,3,4-thiadiazol-2-amine (pepJIP1 displacement assay DELFIA, GST-JNK2 is applied); Homo sapiens [De 2010]
- 0.000146 mM for 1-([4-[4-(4-fluorophenyl)-1-(2-methoxyethyl)-2-(methylsulfanyl)-1H-imidazol-5-yl]pyridin-2-yl]amino)propan-2-ol; Homo sapiens [Laufer 2008]
- 0.000146 mM for N-(1-methylethyl)-6-[1-(2-methylphenyl)-1H-pyrazol-5-yl]-1,3-benzothiazol-2-amine (inhibition of p38alpha MAP kinase); Rattus norvegicus [Liu 2008a]
- 0.000148 mM for 3-[[5-(4-fluorophenyl)-4-[2-[(4-methoxybenzyl)amino]pyrimidin-4-yl]-1H-imidazol-2-yl]methyl]benzonitrile; Homo sapiens [Kim 2008]
- 0.000149 mM for [3-amino-2-(2-chlorophenyl)-1-oxidopyridin-4-yl](2-methoxyphenyl)methanone; Homo sapiens [Lumeras 2009]
- 0.00015 mM for SB 203580 (in cell-based assay measuring LPS-induced TNFalpha secretion); Homo sapiens [Zaman 2006]
- 0.000153 mM for N-[(1R)-1-cyclohexylethyl]-4-[4-(4-fluorophenyl)-2-(methylsulfanyl)-1H-imidazol-5-yl]pyridin-2-amine; Homo sapiens [Laufer 2008]
- 0.00016 mM for 1-(2,6-dichloro-phenyl)-6-(2,4-difluoro-phenylsulfanyl)-7-(1,2,3,6-tetrahydro-pyridin-4-yl)-3,4-dihydro-1H-pyrido[3,2-d]pyrimidin-2-one (IC50 mutant G110D 160 nM, respectively, no inhibition of JNK3, JNK2, and ERK); Mus musculus [Fitzgerald 2003]
- 0.00016 mM for 5-bromo-N-[3-chloro-2-(4-prop-2-yn-1-ylpiperazin-1-yl)phenyl]furan-2-carboxamide; Homo sapiens [Shin 2009]
- 0.00016 mM for N-(2-methoxyethyl)-5-(5-nitrothiazol-2-ylthio)-1,3,4-thiadiazol-2-amine (pepJIP1 displacement assay DELFIA, GST-JNK2 is applied); Homo sapiens [De 2010]
- 0.00016 mM for N-ethyl-4-methyl-3-[6-oxo-2-(propylamino)-4,6-dihydro-5H-pyrrolo[3,4-d][1,3]thiazol-5-yl]benzamide; Homo sapiens [Hynes 2008]
- 0.00017 mM for SR3576; Mammalia [Kamenecka 2009]
- 0.000171 mM for 4-[4-(4-fluorophenyl)-2-(methylsulfanyl)-1H-imidazol-5-yl]-N-(naphthalen-1-ylmethyl)pyridin-2-amine; Homo sapiens [Laufer 2008]
- 0.000173 mM for N-(4-fluorobenzyl)-4-[4-(4-fluorophenyl)-2-(methylsulfanyl)-1H-imidazol-5-yl]pyridin-2-amine; Homo sapiens [Laufer 2008]
- 0.000174 mM for [3-amino-2-(2-chlorophenyl)-1-oxidopyridin-4-yl](phenyl)methanone; Homo sapiens [Lumeras 2009]
- 0.000175 mM for 6-[1-(2-chlorophenyl)-1H-pyrazol-5-yl]-N-(1-methylethyl)-1,3-benzothiazol-2-amine (inhibition of p38alpha MAP kinase); Rattus norvegicus [Liu 2008a]
- 0.00018 mM for 5-bromo-N-[3-chloro-2-(4-cyclopropylpiperazin-1-yl)phenyl]furan-2-carboxamide; Homo sapiens [Shin 2009]
- 0.00018 mM for 5-bromo-N-[3-methyl-2-(4-prop-2-en-1-ylpiperazin-1-yl)phenyl]furan-2-carboxamide; Homo sapiens [Shin 2009]
- 0.00018 mM for 8-[(2,4-difluorophenyl)amino][1]benzoxepino[3,4-b]pyridin-5(11H)-one; Mammalia [Karcher 2009]
- 0.000191 mM for 3-[[4-(4-fluorophenyl)-5-[2-[(4-methoxybenzyl)amino]pyrimidin-4-yl]-1H-imidazol-1-yl]methyl]benzonitrile; Homo sapiens [Kim 2008]
- 0.000191 mM for N-(furan-2-ylmethyl)-4-[2-(methylsulfanyl)-4-[3-(trifluoromethyl)phenyl]-1H-imidazol-5-yl]pyridin-2-amine; Homo sapiens [Laufer 2008]
- 0.000199 mM for 4-[2-(methylsulfanyl)-4-[3-(trifluoromethyl)phenyl]-1H-imidazol-5-yl]-N-(1-phenylethyl)pyridin-2-amine; Homo sapiens [Laufer 2008]
- 0.0002 mM for 5-bromo-N-[3-methyl-2-(4-prop-2-en-1-ylpiperazin-1-yl)phenyl]furan-2-carboxamide; Homo sapiens [Shin 2009]
- 0.0002 mM for N-[5-tert-butyl-2-methoxy-3-[(methylsulfonyl)amino]phenyl]-4-methyl-3-(4-[N-[(1-methylpiperidin-4-yl)methyl]glycyl]-2,3-dihydro-1H-1,2,3-triazol-1-yl)benzamide (IC50 with THP-1 cells); Homo sapiens [Cogan 2008]
- 0.000208 mM for [3-amino-2-(2-isopropylphenyl)-1-oxidopyridin-4-yl](2,4-difluorophenyl)methanone; Homo sapiens [Lumeras 2009]
- 0.000209 mM for 3-([4-[3-(tetrahydro-2H-pyran-3-yl)-1H-pyrazol-4-yl]pyrimidin-2-yl]amino)cyclohexanol; Homo sapiens [Humphries 2009]
- 0.00021 mM for 2-fluoro-4-[4-(4-fluorophenyl)-2-(phenylsulfanyl)-1H-imidazol-5-yl]pyridine; Homo sapiens [Laufer 2008]
- 0.00021 mM for 5-cyano-N-[2-(1,4-dioxa-8-azaspiro[4.5]dec-8-yl)-3-methylphenyl]furan-2-carboxamide; Homo sapiens [Shin 2009]
- 0.00021 mM for N-[2-(1,4-dioxa-8-azaspiro[4.5]dec-8-yl)-3-methylphenyl]-5-fluorofuran-2-carboxamide; Homo sapiens [Shin 2009]
- 0.000211 mM for 4-[4-[3-(4-fluorophenyl)quinoxalin-2-yl]pyridin-2-ylamine]-cyclohexanol; Mus musculus [Koch 2010]
- 0.00022 mM for 4-[4-(4-fluorophenyl)-1-methyl-2-(methylsulfanyl)-1H-imidazol-5-yl]-N-(1-phenylethyl)pyridin-2-amine; Homo sapiens [Laufer 2008]
- 0.000221 mM for N-(1-methylethyl)-4-[3-[1-(methylsulfonyl)piperidin-4-yl]-1H-pyrazol-4-yl]pyrimidin-2-amine; Homo sapiens [Humphries 2009]
- 0.000225 mM for 3-[[4-(4-fluorophenyl)-5-(2-methoxypyrimidin-4-yl)-1H-imidazol-1-yl]methyl]benzamide; Homo sapiens [Kim 2008]
- 0.000228 mM for [3-amino-2-(3-chlorophenyl)-1-oxidopyridin-4-yl](2,4-difluorophenyl)methanone; Homo sapiens [Lumeras 2009]
- 0.00023 mM for 5-cyano-N-[2-(1,4-dioxa-8-azaspiro[4.5]dec-8-yl)-3-methylphenyl]furan-2-carboxamide; Homo sapiens [Shin 2009]
- 0.000235 mM for (1R,2S)-2-[([4-[4-(4-fluorophenyl)-1-(2-methoxyethyl)-2-(methylsulfanyl)-1H-imidazol-5-yl]pyridin-2-yl]amino)methyl]cyclohexanol; Homo sapiens [Laufer 2008]
- 0.000238 mM for 4-[3-(4-fluorophenyl)-6,7-dimethylquinoxalin-2-yl]-N-(1-methylethyl)pyridin-2-amine; Mus musculus [Koch 2010]
- 0.000239 mM for 4-[2-(methylsulfanyl)-4-[3-(trifluoromethyl)phenyl]-1H-imidazol-5-yl]-N-(thiophen-2-ylmethyl)pyridin-2-amine; Homo sapiens [Laufer 2008]
- 0.00024 mM for 3-[(2,4-difluorophenyl)amino]dibenzo[b,e]oxepin-11(6H)-one; Mammalia [Karcher 2009]
- 0.00024 mM for 5-bromo-N-[3-chloro-2-(4-prop-2-en-1-ylpiperazin-1-yl)phenyl]furan-2-carboxamide; Homo sapiens [Shin 2009]
- 0.00024 mM for 8-[(2,4-difluorophenyl)amino]-10,11-dihydro-5H-benzo[4,5]cyclohepta[1,2-b]pyridin-5-one; Mammalia [Karcher 2009]
- 0.000245 mM for N-cyclopentyl-4-[3-(tetrahydro-2H-pyran-3-yl)-1H-pyrazol-4-yl]pyrimidin-2-amine; Homo sapiens [Humphries 2009]
- 0.000248 mM for 4-[2-(methylsulfanyl)-4-[3-(trifluoromethyl)phenyl]-1H-imidazol-5-yl]-N-(1,2,3,4-tetrahydronaphthalen-1-yl)pyridin-2-amine; Homo sapiens [Laufer 2008]
- 0.00025 mM for 5-bromo-N-[3-chloro-2-[4-(furan-2-ylmethyl)piperazin-1-yl]phenyl]furan-2-carboxamide; Homo sapiens [Shin 2009]
- 0.000259 mM for trans-4-([4-[3-(4-fluorophenyl)-6,7-dimethylquinoxalin-2-yl]pyridin-2-yl]amino)cyclohexanol; Mus musculus [Koch 2010]
- 0.00026 mM for 3-[[4-(4-fluorophenyl)-5-(2-methoxypyrimidin-4-yl)-1H-imidazol-1-yl]methyl]benzonitrile; Homo sapiens [Kim 2008]
- 0.00026 mM for 4-[2-(benzylsulfanyl)-4-(4-fluorophenyl)-1H-imidazol-5-yl]-2-fluoropyridine; Homo sapiens [Laufer 2008]
- 0.00026 mM for 5-(difluoromethyl)-N-[2-(1,4-dioxa-8-azaspiro[4.5]dec-8-yl)-3-methylphenyl]furan-2-carboxamide; Homo sapiens [Shin 2009]
- 0.00027 mM for 5-bromo-N-[3-chloro-2-[4-(furan-2-ylmethyl)piperazin-1-yl]phenyl]furan-2-carboxamide; Homo sapiens [Shin 2009]
- 0.00027 mM for N,4-dimethyl-3-[6-oxo-2-(propylamino)-4,6-dihydro-5H-pyrrolo[3,4-d][1,3]thiazol-5-yl]benzamide; Homo sapiens [Hynes 2008]
- 0.00028 mM for 4-(2,3-dihydro-1,4-benzodioxin-6-yl)-5-[(5-nitro-1,3,4-thiadiazol-2-yl)sulfanyl]-4H-1,2,4-triazol-3-ol (JNK1 kinase inhibition assay LANTHA); Homo sapiens [De 2010]
- 0.000282 mM for N-benzyl-4-[2-(methylsulfanyl)-4-[3-(trifluoromethyl)phenyl]-1H-imidazol-5-yl]pyridin-2-amine; Homo sapiens [Laufer 2008]
- 0.00029 mM for 5-(5-nitrothiazol-2-ylthio)-N-propyl-1,3,4-thiadiazol-2-amine (pepJIP1 displacement assay DELFIA, GST-JNK2 is applied); Homo sapiens [De 2010]
- 0.00029 mM for 5-bromo-N-[3-fluoro-2-(4-prop-2-yn-1-ylpiperazin-1-yl)phenyl]furan-2-carboxamide; Homo sapiens [Shin 2009]
- 0.000292 mM for 2-([4-[4-(4-fluorophenyl)-1-(2-methoxyethyl)-2-(methylsulfanyl)-1H-imidazol-5-yl]pyridin-2-yl]amino)propan-1-ol; Homo sapiens [Laufer 2008]
- 0.000299 mM for N-[trans-4-([4-[3-(tetrahydro-2H-pyran-3-yl)-1H-pyrazol-4-yl]pyrimidin-2-yl]amino)cyclohexyl]acetamide; Homo sapiens [Humphries 2009]
- 0.0003 mM for 3-[(2-aminophenyl)amino]dibenzo[b,e]oxepin-11(6H)-one; Mammalia [Karcher 2009]
- 0.0003 mM for N-[4-(3-(4-fluorophenyl)-5-isopropylisoxazol-4-yl)pyridin-2-yl]acetamide; Mus musculus [Peifer 2009]
- 0.00031 mM for 2-bromo-N-[3-chloro-2-(4-prop-2-en-1-ylpiperazin-1-yl)phenyl]-1,3-thiazole-5-carboxamide; Homo sapiens [Shin 2009]
- 0.00031 mM for 8-[(2-aminophenyl)amino]-10,11-dihydro-5H-benzo[4,5]cyclohepta[1,2-b]pyridin-5-one; Mammalia [Karcher 2009]
- 0.000311 mM for (1R)-2-([4-[4-(4-fluorophenyl)-1-(2-methoxyethyl)-2-(methylsulfanyl)-1H-imidazol-5-yl]pyridin-2-yl]amino)cyclohexanol; Homo sapiens [Laufer 2008]
- 0.000314 mM for N-(1-benzothiophen-2-ylmethyl)-4-[4-(4-fluorophenyl)-2-(methylsulfanyl)-1H-imidazol-5-yl]pyridin-2-amine; Homo sapiens [Laufer 2008]
- 0.00033 mM for 2-(ethylamino)-N-[5-(ethylcarbamoyl)-2-methylphenyl]-4-methyl-1,3-thiazole-5-carboxamide; Homo sapiens [Hynes 2008]
- 0.00033 mM for 2-bromo-N-[3-chloro-2-(4-prop-2-en-1-ylpiperazin-1-yl)phenyl]-1,3-thiazole-5-carboxamide; Homo sapiens [Shin 2009]
- 0.00033 mM for 5-bromo-N-[3-chloro-2-(4-prop-2-en-1-ylpiperazin-1-yl)phenyl]furan-2-carboxamide; Homo sapiens [Shin 2009]
- 0.00033 mM for 8-[(2,4-difluorophenyl)amino]-5H-benzo[4,5]cyclohepta[1,2-b]pyridin-5-one; Mammalia [Karcher 2009]
- 0.00033 mM for N-[2-(1,4-dioxa-8-azaspiro[4.5]dec-8-yl)-3-methylphenyl]-5-methylfuran-2-carboxamide; Homo sapiens [Shin 2009]
- 0.000333 mM for 2-(4-fluorophenyl)-3-(2-isopropylaminopyridin-4-yl)pyrido[2,3-b]pyrazine; Mus musculus [Koch 2010]
- 0.000344 mM for 3-[[5-(2-aminopyrimidin-4-yl)-4-(4-fluorophenyl)-1H-imidazol-1-yl]methyl]benzamide; Homo sapiens [Kim 2008]
- 0.000348 mM for N-(1,2-diphenylethyl)-4-[4-(4-fluorophenyl)-2-(methylsulfanyl)-1H-imidazol-5-yl]pyridin-2-amine; Homo sapiens [Laufer 2008]
- 0.00035 mM for 5-(difluoromethyl)-N-[2-(1,4-dioxa-8-azaspiro[4.5]dec-8-yl)-3-methylphenyl]furan-2-carboxamide; Homo sapiens [Shin 2009]
- 0.00035 mM for SR4276; Homo sapiens [Kamenecka 2009]
- 0.000357 mM for N-(1-methylethyl)-4-[3-(tetrahydro-2H-pyran-3-yl)-1H-pyrazol-4-yl]pyrimidin-2-amine; Homo sapiens [Humphries 2009]
- 0.000359 mM for N-[(1S)-1-cyclohexylethyl]-4-[4-(4-fluorophenyl)-1-(2-methoxyethyl)-2-(methylsulfanyl)-1H-imidazol-5-yl]pyridin-2-amine; Homo sapiens [Laufer 2008]
- 0.00036 mM for 5-bromo-N-[3-chloro-2-(4-ethylpiperazin-1-yl)phenyl]furan-2-carboxamide; Homo sapiens [Shin 2009]
- 0.00036 mM for 5-bromo-N-[3-chloro-2-(4-methylpiperazin-1-yl)phenyl]furan-2-carboxamide; Homo sapiens [Shin 2009]
- 0.00037 mM for 2-chloro-4-[4-(4-fluorophenyl)-2-(phenylsulfanyl)-1H-imidazol-5-yl]pyridine; Homo sapiens [Laufer 2008]
- 0.00038 mM for 4-[4-(4-fluorophenyl)-2-(methylsulfanyl)-1H-imidazol-5-yl]-N-(1-phenylethyl)pyridin-2-amine; Homo sapiens [Laufer 2008]
- 0.0004 mM for 5-bromo-N-[3-chloro-2-[4-(2-methylprop-2-en-1-yl)piperazin-1-yl]phenyl]furan-2-carboxamide; Homo sapiens [Shin 2009]
- 0.0004 mM for SR3451; Mammalia [Kamenecka 2009]
- 0.00041 mM for N-[2-(1,4-dioxa-8-azaspiro[4.5]dec-8-yl)-3-methylphenyl]-5-fluorofuran-2-carboxamide; Homo sapiens [Shin 2009]
- 0.000411 mM for [3-amino-2-(2-methylphenyl)-1-oxidopyridin-4-yl](phenyl)methanone; Homo sapiens [Lumeras 2009]
- 0.000412 mM for 4-[6,7-dichloro-3-(4-fluorophenyl)quinoxalin-2-yl]-N-(1-methylethyl)pyridin-2-amine; Mus musculus [Koch 2010]
- 0.000424 mM for 4-[4-(4-fluorophenyl)-2-(methylsulfanyl)-1H-imidazol-5-yl]-2-(thiophen-2-ylmethoxy)pyridine; Homo sapiens [Laufer 2008]
- 0.000431 mM for 4-[3-(4-fluorophenyl)quinoxalin-2-yl]-N-[(1S)-1-phenylethyl]pyridin-2-amine; Mus musculus [Koch 2010]
- 0.000436 mM for 2-(benzyloxy)-4-[4-(4-fluorophenyl)-2-(methylsulfanyl)-1H-imidazol-5-yl]pyridine; Homo sapiens [Laufer 2008]
- 0.00044 mM for 8-[(2-aminophenyl)amino]-5,6-dihydro-11H-benzo[5,6]cyclohepta[1,2-b]pyridin-11-one; Mammalia [Karcher 2009]
- 0.00045 mM for 4-[3-(4-fluorophenyl)-5-isopropylisoxazol-4-yl]-N-(1(R)-phenylethyl)pyridin-2-amine; Mus musculus [Peifer 2009]
- 0.00045 mM for N-[2-(1,4-dioxa-8-azaspiro[4.5]dec-8-yl)-3-methylphenyl]-5-methoxyfuran-2-carboxamide; Homo sapiens [Shin 2009]
- 0.00046 mM for 4-[3-(4-chlorophenyl)-1H-pyrazol-4-yl]-N-cyclopentylpyrimidin-2-amine; Homo sapiens [Humphries 2009]
- 0.00047 mM for 5-(5-nitrothiazol-2-ylthio)-N-((tetrahydrofuran-2-yl)methyl)-1,3,4-thiadiazol-2-amine (pepJIP1 displacement assay DELFIA, GST-JNK2 is applied); Homo sapiens [De 2010]
- 0.00048 mM for SR3583; Homo sapiens [Kamenecka 2009]
- 0.000485 mM for (2R)-2-([4-[4-(4-fluorophenyl)-1-(2-methoxyethyl)-2-(methylsulfanyl)-1H-imidazol-5-yl]pyridin-2-yl]amino)propan-1-ol; Homo sapiens [Laufer 2008]
- 0.000491 mM for 4-[3-amino-4-(2,4-difluorobenzoyl)-1-oxidopyridin-2-yl]-3-methylbenzoic acid; Homo sapiens [Lumeras 2009]
- 0.0005 mM for 4-(2,3-dihydro-1,4-benzodioxin-6-yl)-5-[(5-nitro-1,3,4-thiadiazol-2-yl)sulfanyl]-4H-1,2,4-triazol-3-ol; Homo sapiens [De 2010]
- 0.000522 mM for N-tert-butyl-4-[2-(4-fluorophenyl)pyrido[3,4-b]pyrazin-3-yl]pyridin-2-amine (mixture of N-tert-butyl-4-[3-(4-fluorophenyl)pyrido[3,4-b]pyrazin-2-yl]pyridin-2-amine and N-tert-butyl-4-[2-(4-fluorophenyl)pyrido[3,4-b]pyrazin-3-yl]pyridin-2-amine); Mus musculus [Koch 2010]
- 0.000522 mM for N-tert-butyl-4-[3-(4-fluorophenyl)pyrido[3,4-b]pyrazin-2-yl]pyridin-2-amine (mixture of N-tert-butyl-4-[3-(4-fluorophenyl)pyrido[3,4-b]pyrazin-2-yl]pyridin-2-amine and N-tert-butyl-4-[2-(4-fluorophenyl)pyrido[3,4-b]pyrazin-3-yl]pyridin-2-amine); Mus musculus [Koch 2010]
- 0.00053 mM for N-[2-(1,4-dioxa-8-azaspiro[4.5]dec-8-yl)-3-methylphenyl]-5-methylfuran-2-carboxamide; Homo sapiens [Shin 2009]
- 0.00054 mM for 5-bromo-N-[3-chloro-2-[4-(2-methylprop-2-en-1-yl)piperazin-1-yl]phenyl]furan-2-carboxamide; Homo sapiens [Shin 2009]
- 0.000542 mM for 4-[4-(4-fluorophenyl)-2-(methylsulfanyl)-1H-imidazol-5-yl]-2-(tetrahydrofuran-2-ylmethoxy)pyridine; Homo sapiens [Laufer 2008]
- 0.00056 mM for 2-fluoro-4-[4-(4-fluorophenyl)-2-(methylsulfanyl)-1H-imidazol-5-yl]pyridine; Homo sapiens [Laufer 2008]
- 0.00056 mM for SR3582; Mammalia [Kamenecka 2009]
- 0.000595 mM for N-sec-butyl-4-[3-(4-fluorophenyl)-6,7-dimethylquinoxalin-2-yl]pyridin-2-amine; Mus musculus [Koch 2010]
- 0.0006 mM for N-[2-(4-acetylpiperazin-1-yl)-3-chlorophenyl]-5-bromofuran-2-carboxamide; Homo sapiens [Shin 2009]
- 0.000608 mM for trans-4-([4-[6,7-dichloro-3-(4-fluorophenyl)quinoxalin-2-yl]pyridin-2-yl]amino)cyclohexanol; Mus musculus [Koch 2010]
- 0.00061 mM for 4-[4-(4-fluorophenyl)-1-(2-methoxyethyl)-2-(methylsulfanyl)-1H-imidazol-5-yl]-N-[(1S)-1-phenylethyl]pyridin-2-amine; Homo sapiens [Laufer 2008]
- 0.00062 mM for N-[2-(1,4-dioxa-8-azaspiro[4.5]dec-8-yl)-3-methylphenyl]-5-methoxyfuran-2-carboxamide; Homo sapiens [Shin 2009]
- 0.00063 mM for 5-bromo-N-[3-chloro-2-(4-propylpiperazin-1-yl)phenyl]furan-2-carboxamide; Homo sapiens [Shin 2009]
- 0.00063 mM for ML3375; Homo sapiens [Laufer 2008]
- 0.000639 mM for 4-[4-(4-fluorophenyl)-2-(methylsulfanyl)-1H-imidazol-5-yl]-2-(1-phenylethoxy)pyridine; Homo sapiens [Laufer 2008]
- 0.000641 mM for 2-[(1,5-dimethylhexyl)oxy]-4-[4-(4-fluorophenyl)-2-(methylsulfanyl)-1H-imidazol-5-yl]pyridine; Homo sapiens [Laufer 2008]
- 0.000642 mM for 4-[3-(4-fluorophenyl)quinoxalin-2-yl]-N-isobutylpyridin-2-amine; Mus musculus [Koch 2010]
- 0.00066 mM for 2-fluoro-4-[2-(phenylsulfanyl)-4-[3-(trifluoromethyl)phenyl]-1H-imidazol-5-yl]pyridine; Homo sapiens [Laufer 2008]
- 0.00066 mM for [4-[3-methyl-2-piperidin-4-yl-5-(3-trifluoromethyl-phenyl)-3H-imidazol-4-yl]-pyrimidin-2-yl]-((S)-1-phenyl-ethyl)-amine (Ic50 for ERK 660 nM); Mus musculus [Fitzgerald 2003]
- 0.00068 mM for [4-[3-methyl-2-piperidin-4-yl-5-(3-trifluoromethyl-phenyl)-3H-imidazol-4-yl]-pyrimidin-2-yl]-((S)-1-phenyl-ethyl)-amine (IC50 for JNK2 is 680 nM); Mus musculus [Fitzgerald 2003]
- 0.00072 mM for 4-[3-(4-fluorophenyl)quinoxalin-2-yl]-N-(1-phenylethyl)pyridin-2-amine; Mus musculus [Koch 2010]
- 0.000794 mM for 4-[3-(4-fluorophenyl)quinoxalin-2-yl]-N-(3-methylbutan-2-yl)pyridin-2-amine; Mus musculus [Koch 2010]
- 0.000802 mM for [3-amino-2-(4-chlorophenyl)-1-oxidopyridin-4-yl](2,4-difluorophenyl)methanone; Homo sapiens [Lumeras 2009]
- 0.00081 mM for N-[2-(4-acetylpiperazin-1-yl)-3-chlorophenyl]-5-bromofuran-2-carboxamide; Homo sapiens [Shin 2009]
- 0.000814 mM for N-(1-methylethyl)-4-[3-(tetrahydro-2H-pyran-4-yl)-1H-pyrazol-4-yl]pyrimidin-2-amine; Homo sapiens [Humphries 2009]
- 0.000822 mM for 1-(2,6-dichloro-phenyl)-1-(4-(4-fluorophenyl)thiazol-2-yl)urea; Homo sapiens [Kim 2008]
- 0.00084 mM for 4-[3-(4-chlorophenyl)-1H-pyrazol-4-yl]-N-cyclopropylpyrimidin-2-amine; Homo sapiens [Humphries 2009]
- 0.000859 mM for 4-[[4-(4-fluorophenyl)-5-(2-methoxypyrimidin-4-yl)-1H-imidazol-1-yl]methyl]benzonitrile; Homo sapiens [Kim 2008]
- 0.00088 mM for N-[2-(4-benzylpiperazin-1-yl)-3-chlorophenyl]-5-bromofuran-2-carboxamide; Homo sapiens [Shin 2009]
- 0.00089 mM for N-(4-[3-(4-fluorophenyl)-5-isopropylisoxazol-4-yl]pyridin-2-yl)2-phenoxypropanamide; Mus musculus [Peifer 2009]
- 0.0009 mM for 5-bromo-N-[3-chloro-2-(4-propylpiperazin-1-yl)phenyl]furan-2-carboxamide; Homo sapiens [Shin 2009]
- 0.0009 mM for 5-bromo-N-[3-chloro-2-[4-(2-phenylethyl)piperazin-1-yl]phenyl]furan-2-carboxamide; Homo sapiens [Shin 2009]
- 0.000916 mM for 4-[[4-(4-fluorophenyl)-5-(2-methoxypyrimidin-4-yl)-1H-imidazol-1-yl]methyl]benzamide; Homo sapiens [Kim 2008]
- 0.00092 mM for 4-[3-(4-chlorophenyl)-1H-pyrazol-4-yl]-N-(1-methylethyl)pyrimidin-2-amine; Homo sapiens [Humphries 2009]
- 0.00096 mM for 4-[4-(4-fluorophenyl)-1-methyl-2-(methylsulfanyl)-1H-imidazol-5-yl]-N-[(1S)-1-phenylethyl]pyridin-2-amine; Homo sapiens [Laufer 2008]
- 0.00096 mM for 5-bromo-N-[3-chloro-2-(4-cyclopropylpiperazin-1-yl)phenyl]furan-2-carboxamide; Homo sapiens [Shin 2009]
- 0.000967 mM for (3-amino-1-oxido-2-phenylpyridin-4-yl)(phenyl)methanone; Homo sapiens [Lumeras 2009]
- 0.00097 mM for [4-[3-methyl-2-piperidin-4-yl-5-(3-trifluoromethyl-phenyl)-3H-imidazol-4-yl]-pyrimidin-2-yl]-((S)-1-phenyl-ethyl)-amine (IC50 for JNK3 970 nM); Mus musculus [Fitzgerald 2003]
- 0.001 mM for 2-chloro-4-[4-(4-fluorophenyl)-2-(methylsulfanyl)-1H-imidazol-5-yl]pyridine; Homo sapiens [Laufer 2008]
- 0.001 mM for 3-([4-[2-(cyclopropylamino)pyrimidin-4-yl]-5-(4-fluorophenyl)-1H-imidazol-1-yl]methyl)benzamide (above); Homo sapiens [Kim 2008]
- 0.001 mM for 3-([4-[2-(cyclopropylamino)pyrimidin-4-yl]-5-(4-fluorophenyl)-1H-imidazol-1-yl]methyl)benzonitrile (above); Homo sapiens [Kim 2008]
- 0.001 mM for 3-[[4-(2-aminopyrimidin-4-yl)-5-(4-fluorophenyl)-1H-imidazol-1-yl]methyl]benzamide (above); Homo sapiens [Kim 2008]
- 0.001 mM for 3-[[4-(2-aminopyrimidin-4-yl)-5-(4-fluorophenyl)-1H-imidazol-1-yl]methyl]benzonitrile (above); Homo sapiens [Kim 2008]
- 0.001 mM for 3-[[5-(4-fluorophenyl)-4-(2-[[(1S)-1-phenylethyl]amino]pyrimidin-4-yl)-1H-imidazol-1-yl]methyl]benzamide (above); Homo sapiens [Kim 2008]
- 0.001 mM for 3-[[5-(4-fluorophenyl)-4-(2-[[(1S)-1-phenylethyl]amino]pyrimidin-4-yl)-1H-imidazol-1-yl]methyl]benzonitrile (above); Homo sapiens [Kim 2008]
- 0.001 mM for 3-[[5-(4-fluorophenyl)-4-(2-methoxypyrimidin-4-yl)-1H-imidazol-1-yl]methyl]benzamide (above); Homo sapiens [Kim 2008]
- 0.001 mM for 3-[[5-(4-fluorophenyl)-4-(2-methoxypyrimidin-4-yl)-1H-imidazol-1-yl]methyl]benzonitrile (above); Homo sapiens [Kim 2008]
- 0.001 mM for 3-[[5-(4-fluorophenyl)-4-[2-[(4-methoxybenzyl)amino]pyrimidin-4-yl]-1H-imidazol-1-yl]methyl]benzonitrile (above); Homo sapiens [Kim 2008]
- 0.001 mM for 4-[[5-(4-fluorophenyl)-4-(2-[[(1S)-1-phenylethyl]amino]pyrimidin-4-yl)-1H-imidazol-1-yl]methyl]benzamide (above); Homo sapiens [Kim 2008]
- 0.001 mM for 4-[[5-(4-fluorophenyl)-4-(2-hydroxypyrimidin-4-yl)-1H-imidazol-1-yl]methyl]benzonitrile (above); Homo sapiens [Kim 2008]
- 0.001 mM for 4-[[5-(4-fluorophenyl)-4-(2-methoxypyrimidin-4-yl)-1H-imidazol-1-yl]methyl]benzamide (above); Homo sapiens [Kim 2008]
- 0.001 mM for 4-[[5-(4-fluorophenyl)-4-(2-methoxypyrimidin-4-yl)-1H-imidazol-1-yl]methyl]benzonitrile (above); Homo sapiens [Kim 2008]
- 0.001 mM for 5-bromo-N-[3-chloro-2-(4-pyridin-2-ylpiperazin-1-yl)phenyl]furan-2-carboxamide; Homo sapiens [Shin 2009]
- 0.001 mM for 6-[1-(4-chlorophenyl)-1H-pyrazol-5-yl]-N-(1-methylethyl)-1,3-benzothiazol-2-amine (above, inhibition of p38alpha MAP kinase); Rattus norvegicus [Liu 2008a]
- 0.001 mM for N-(1-methylethyl)-6-[1-(4-methylphenyl)-1H-pyrazol-5-yl]-1,3-benzothiazol-2-amine (above, inhibition of p38alpha MAP kinase); Rattus norvegicus [Liu 2008a]
- 0.001 mM for N-[2-(1,4-dioxa-8-azaspiro[4.5]dec-8-yl)-3-methylphenyl]-5-ethylfuran-2-carboxamide; Homo sapiens [Shin 2009]
- 0.001 mM for SKF86002 (pH 7.2, 25°C); Homo sapiens [Patel 2008]
- 0.00106 mM for 2-[(2-aminophenyl)amino]-5H-dibenzo[a,d][7]annulen-5-one; Mammalia [Karcher 2009]
- 0.00108 mM for 8-[(2-aminophenyl)amino]-5H-benzo[4,5]cyclohepta[1,2-b]pyridin-5-one; Mammalia [Karcher 2009]
- 0.0011 mM for 2-fluoro-4-[2-(methylsulfanyl)-4-[3-(trifluoromethyl)phenyl]-1H-imidazol-5-yl]pyridine; Homo sapiens [Laufer 2008]
- 0.0011 mM for 4-[3-(4-chlorophenyl)-1H-pyrazol-4-yl]-N-cyclohexylpyrimidin-2-amine; Homo sapiens [Humphries 2009]
- 0.0011 mM for 5-bromo-N-[3-chloro-2-(4-ethylpiperazin-1-yl)phenyl]furan-2-carboxamide; Homo sapiens [Shin 2009]
- 0.0011 mM for N-[2-(4-benzylpiperazin-1-yl)-3-chlorophenyl]-5-bromofuran-2-carboxamide; Homo sapiens [Shin 2009]
- 0.00119 mM for 8-[(2-amino-4-fluorophenyl)amino]-10,11-dihydro-5H-benzo[4,5]cyclohepta[1,2-b]pyridin-5-one; Mammalia [Karcher 2009]
- 0.0012 mM for 5-bromo-N-[3-chloro-2-(4-methylpiperazin-1-yl)phenyl]furan-2-carboxamide; Homo sapiens [Shin 2009]
- 0.0012 mM for 5-bromo-N-[3-chloro-2-(4-pyridin-2-ylpiperazin-1-yl)phenyl]furan-2-carboxamide; Homo sapiens [Shin 2009]
- 0.00134 mM for N-(4-tert-butylbenzyl)-4-[4-(4-fluorophenyl)-2-(methylsulfanyl)-1H-imidazol-5-yl]pyridin-2-amine; Homo sapiens [Laufer 2008]
- 0.00138 mM for N-(1,2-dimethylpropyl)-4-[3-(4-fluorophenyl)-6,7-dimethylquinoxalin-2-yl]pyridin-2-amine; Mus musculus [Koch 2010]
- 0.0014 mM for 5-bromo-N-[3-chloro-2-[4-(2-phenylethyl)piperazin-1-yl]phenyl]furan-2-carboxamide; Homo sapiens [Shin 2009]
- 0.0014 mM for N-[2-(1,4-dioxa-8-azaspiro[4.5]dec-8-yl)-3-methylphenyl]-5-ethylfuran-2-carboxamide; Homo sapiens [Shin 2009]
- 0.0014 mM for SR4326; Mammalia [Kamenecka 2009]
- 0.0015 mM for 5-bromo-N-[3-chloro-2-[4-(1-methylethyl)piperazin-1-yl]phenyl]furan-2-carboxamide; Homo sapiens [Shin 2009]
- 0.0015 mM for SR4643; Homo sapiens [Kamenecka 2009]
- 0.00153 mM for N-benzyl-4-[3-(4-fluorophenyl)-6,7-dimethylquinoxalin-2-yl]pyridin-2-amine; Mus musculus [Koch 2010]
- 0.00156 mM for 2-(4-fluorophenyl)-N-[4-(3-(4-fluorophenyl)-5-isopropylisoxazol-4-yl)pyridin-2-yl]acetamide; Mus musculus [Peifer 2009]
- 0.00159 mM for 4-[3-(4-fluorophenyl)quinoxalin-2-yl]-N-[(R)-3-methylbutan-2-yl]pyridin-2-amine; Mus musculus [Koch 2010]
- 0.001655 mM for [3-amino-2-(2-chlorophenyl)-1-oxidopyridin-4-yl](2-trifluoromethylphenyl)methanone; Homo sapiens [Lumeras 2009]
- 0.0018 mM for 2-[(5-nitro-1,3-thiazol-2-yl)sulfanyl]-1,3-benzothiazole; Homo sapiens [De 2009a]
- 0.0018 mM for 4-bromo-N-[3-chloro-2-(4-prop-2-en-1-ylpiperazin-1-yl)phenyl]-1,3-thiazole-2-carboxamide; Homo sapiens [Shin 2009]
- 0.0018 mM for 5-methoxy-2-[(5-nitro-1,3-thiazol-2-yl)sulfanyl]-1,3-benzothiazole; Homo sapiens [De 2009a]
- 0.0018 mM for N-[3-chloro-2-(4-prop-2-en-1-ylpiperazin-1-yl)phenyl]-6-methylpyridine-2-carboxamide; Homo sapiens [Shin 2009]
- 0.00195 mM for 4-[2-(benzylsulfanyl)-4-[3-(trifluoromethyl)phenyl]-1H-imidazol-5-yl]-2-fluoropyridine; Homo sapiens [Laufer 2008]
- 0.00195 mM for 8-[(2-aminophenyl)amino]-11H-benzo[5,6]cyclohepta[1,2-c]pyridin-11-one; Mammalia [Karcher 2009]
- 0.002 mM for 6-bromo-N-[3-chloro-2-(4-prop-2-en-1-ylpiperazin-1-yl)phenyl]pyridine-2-carboxamide; Homo sapiens [Shin 2009]
- 0.002 mM for MKK4 (pH 7.5, 30°C, wild-type MKK4, JNK1, substrate ATF2); Homo sapiens [Bardwell 2015]
- 0.002 mM for N-[3-chloro-2-(4-prop-2-en-1-ylpiperazin-1-yl)phenyl]-6-methylpyridine-2-carboxamide; Homo sapiens [Shin 2009]
- 0.002-0.005 mM for SC68376 (pH 7.2, 25°C); Homo sapiens [Patel 2008]
- 0.0021 mM for SR4018; Homo sapiens [Kamenecka 2009]
- 0.00215 mM for N-(1-benzyl-2-phenylethyl)-4-[4-(4-fluorophenyl)-2-(methylsulfanyl)-1H-imidazol-5-yl]pyridin-2-amine; Homo sapiens [Laufer 2008]
- 0.0022 mM for 5-bromo-N-[3-chloro-2-[4-(1-methylethyl)piperazin-1-yl]phenyl]furan-2-carboxamide; Homo sapiens [Shin 2009]
- 0.0022 mM for SR4642; Homo sapiens [Kamenecka 2009]
- 0.0023 mM for N-[3-chloro-2-(4-prop-2-en-1-ylpiperazin-1-yl)phenyl]-1,3-thiazole-4-carboxamide; Homo sapiens [Shin 2009]
- 0.00252 mM for (E)-3-(2,4-dimethoxyphenyl)-N-(4-[3-(4-fluorophenyl)-5-isopropylisoxazol-4-yl]pyridin-2-yl)acrylamide; Mus musculus [Peifer 2009]
- 0.00253 mM for 2-[(2,4-difluorophenyl)amino]-5H-dibenzo[a,d][7]annulen-5-one; Mammalia [Karcher 2009]
- 0.00253 mM for [3-amino-2-(4-chlorophenyl)-1-oxidopyridin-4-yl](phenyl)methanone; Homo sapiens [Lumeras 2009]
- 0.00268 mM for 8-[(2-aminophenyl)amino][1]benzoxepino[3,4-b]pyridin-5(11H)-one; Mammalia [Karcher 2009]
- 0.0027 mM for 2-[(5-nitro-1,3-thiazol-2-yl)sulfanyl]-1,3-benzoxazole; Homo sapiens [De 2009a]
- 0.00273 mM for 8-[(2-amino-4-fluorophenyl)amino][1]benzoxepino[3,4-b]pyridin-5(11H)-one; Mammalia [Karcher 2009]
- 0.0029 mM for 4-[2-(benzylsulfanyl)-4-(4-fluorophenyl)-1H-imidazol-5-yl]-2-chloropyridine; Homo sapiens [Laufer 2008]
- 0.003 mM for MKK4 mutant L44I (pH 7.5, 30°C, JNK1, wild-type MKK4, substrate ATF2); Homo sapiens [Bardwell 2015]
- 0.003 mM for N-sec-butyl-5-(5-nitrothiazol-2-ylthio)-1,3,4-thiadiazol-2-amine (JNK1 kinase inhibition assay LANTHA); Homo sapiens [De 2010]
- 0.00315 mM for 2-(4-fluorophenyl)-3-(pyridin-4-yl)quinoxaline; Mus musculus [Koch 2010]
- 0.00319 mM for 3-(4-fluorophenyl)-2-(pyridin-4-yl)pyrido[2,3-b]pyrazine; Mus musculus [Koch 2010]
- 0.0032 mM for 5-benzyl-N-[2-(1,4-dioxa-8-azaspiro[4.5]dec-8-yl)-3-methylphenyl]furan-2-carboxamide; Homo sapiens [Shin 2009]
- 0.0035 mM for N-(1-methylethyl)-4-[3-(tetrahydro-2H-pyran-2-yl)-1H-pyrazol-4-yl]pyrimidin-2-amine; Homo sapiens [Humphries 2009]
- 0.0037 mM for 2-(4-fluorophenyl)-6,7-dimethyl-3-pyridin-4-ylquinoxaline; Mus musculus [Koch 2010]
- 0.0037 mM for SR3451; Mammalia [Kamenecka 2009]
- 0.0038 mM for 5-methyl-2-[(5-nitro-1,3-thiazol-2-yl)sulfanyl]-1H-benzimidazole; Homo sapiens [De 2009a]
- 0.0041 mM for 5-bromo-N-(3-chloro-2-piperazin-1-ylphenyl)furan-2-carboxamide; Homo sapiens [Shin 2009]
- 0.0042 mM for 2-[(5-nitro-1,3-thiazol-2-yl)sulfanyl][1,3]thiazolo[4,5-b]pyridine; Homo sapiens [De 2009a]
- 0.0045 mM for N-[3-chloro-2-(4-prop-2-en-1-ylpiperazin-1-yl)phenyl]-1H-pyrrole-2-carboxamide; Homo sapiens [Shin 2009]
- 0.0047 mM for 5-methoxy-2-[(5-nitro-1,3-thiazol-2-yl)sulfanyl]-1H-benzimidazole; Homo sapiens [De 2009a]
- 0.00479 mM for 4-[3-(4-fluorophenyl)quinoxalin-2-yl]-N-[(1R)-1-phenylethyl]pyridin-2-amine; Mus musculus [Koch 2010]
- 0.0048 mM for 5-benzyl-N-[2-(1,4-dioxa-8-azaspiro[4.5]dec-8-yl)-3-methylphenyl]furan-2-carboxamide; Homo sapiens [Shin 2009]
- 0.0048 mM for N-(2-methoxyethyl)-5-(5-nitrothiazol-2-ylthio)-1,3,4-thiadiazol-2-amine (JNK1 kinase inhibition assay LANTHA); Homo sapiens [De 2010]
- 0.005 mM for ethyl 1-[5-([5-tert-butyl-2-methoxy-3-[(methylsulfonyl)amino]phenyl]carbamoyl)-2-methylphenyl]-2,3-dihydro-1H-1,2,3-triazole-4-carboxylate (above, IC50 with THP-1 cells); Homo sapiens [Cogan 2008]
- 0.005 mM for N-[3-chloro-2-(4-prop-2-en-1-ylpiperazin-1-yl)phenyl]isoxazole-5-carboxamide; Homo sapiens [Shin 2009]
- 0.0057 mM for N-(3,4-dimethoxyphenethyl)-5-(5-nitrothiazol-2-ylthio)-1,3,4-thiadiazol-2-amine (JNK1 kinase inhibition assay LANTHA); Homo sapiens [De 2010]
- 0.00576 mM for 4-[3-(4-fluorophenyl)quinoxalin-2-yl]-N-[(S)-3-methylbutan-2-yl]pyridin-2-amine; Mus musculus [Koch 2010]
- 0.0058 mM for 5-(acetylamino)-N-[2-(1,4-dioxa-8-azaspiro[4.5]dec-8-yl)-3-methylphenyl]furan-2-carboxamide; Homo sapiens [Shin 2009]
- 0.0058 mM for N-[3-chloro-2-(4-prop-2-en-1-ylpiperazin-1-yl)phenyl]-2-methyl-1,3-thiazole-4-carboxamide; Homo sapiens [Shin 2009]
- 0.006 mM for MKK4 (pH 7.5, 30°C, wild-type MKK4, JNK2, substrate c-Jun); Homo sapiens [Bardwell 2015]
- 0.00602 mM for N-(1-methylethyl)-4-[3-(6-methylpyridin-3-yl)-1H-pyrazol-4-yl]pyrimidin-2-amine; Homo sapiens [Humphries 2009]
- 0.00614 mM for 3-(4-fluorophenyl)-6-methoxy-2-(pyridin-4-yl)quinoxaline; Mus musculus [Koch 2010]
- 0.0063 mM for tert-butyl 4-(2-[[(5-bromofuran-2-yl)carbonyl]amino]-6-chlorophenyl)piperazine-1-carboxylate; Homo sapiens [Shin 2009]
- 0.0064 mM for 3-bromo-N-[3-chloro-2-(4-prop-2-en-1-ylpiperazin-1-yl)phenyl]benzamide; Homo sapiens [Shin 2009]
- 0.0064 mM for 5-nitro-2-[(5-nitro-1,3-thiazol-2-yl)sulfanyl]-1H-benzimidazole; Homo sapiens [De 2009a]
- 0.0067 mM for 5-(5-nitrothiazol-2-ylthio)-N-propyl-1,3,4-thiadiazol-2-amine (JNK1 kinase inhibition assay LANTHA); Homo sapiens [De 2010]
- 0.0071 mM for 3-bromo-N-[3-chloro-2-(4-prop-2-en-1-ylpiperazin-1-yl)phenyl]benzamide; Homo sapiens [Shin 2009]
- 0.0081 mM for 2-[(5-nitro-1,3-thiazol-2-yl)sulfanyl]-1H-benzimidazole; Homo sapiens [De 2009a]
- 0.0089 mM for N-[3-chloro-2-(4-prop-2-en-1-ylpiperazin-1-yl)phenyl]-1H-pyrrole-2-carboxamide; Homo sapiens [Shin 2009]
- 0.0091 mM for N-(4-methoxybenzyl)-5-(5-nitrothiazol-2-ylthio)-1,3,4-thiadiazol-2-amine (JNK1 kinase inhibition assay LANTHA); Homo sapiens [De 2010]
- 0.00946 mM for 4-[6,7-dichloro-3-(4-fluorophenyl)quinoxalin-2-yl]-N-(1,2-dimethylpropyl)pyridin-2-amine; Mus musculus [Koch 2010]
- 0.0099 mM for 5-bromo-N-(3-chloro-2-piperazin-1-ylphenyl)furan-2-carboxamide; Homo sapiens [Shin 2009]
- 0.01 mM for (hydroxy-2-naphthalenylmethyl)phosphonic acid (inhibits the insulin receptor tyrosine kinase, IC50 is 0.01 mM); eukaryota [Kemp 1991]
- 0.01 mM for 5-(5-nitrothiazol-2-ylthio)-N-((tetrahydrofuran-2-yl)methyl)-1,3,4-thiadiazol-2-amine (JNK1 kinase inhibition assay LANTHA); Homo sapiens [De 2010]
- 0.011 mM for 5-(acetylamino)-N-[2-(1,4-dioxa-8-azaspiro[4.5]dec-8-yl)-3-methylphenyl]furan-2-carboxamide; Homo sapiens [Shin 2009]
- 0.02 mM for 5-bromo-N-[2-(4-prop-2-en-1-ylpiperazin-1-yl)-3-(trifluoromethyl)phenyl]furan-2-carboxamide (larger than 0.020); Homo sapiens [Shin 2009]
- 0.02 mM for 5-bromo-N-[2-(4-prop-2-en-1-ylpiperazin-1-yl)biphenyl-3-yl]furan-2-carboxamide (larger than 0.020); Homo sapiens [Shin 2009]
- 0.02 mM for 5-bromo-N-[3-(phenylamino)-2-(4-prop-2-en-1-ylpiperazin-1-yl)phenyl]furan-2-carboxamide (larger than 0.020); Homo sapiens [Shin 2009]
- 0.02 mM for 5-bromo-N-[3-bromo-2-(4-prop-2-en-1-ylpiperazin-1-yl)phenyl]furan-2-carboxamide (larger than 0.020); Homo sapiens [Shin 2009]

Enzyme: EC 2.7.11.24: mitogen-activated protein kinase.

References:
[Kemp 1991] Kemp, B.E.; Pearson, R.B.; House, M. Pseudosubstrate-based peptide inhibitors (1991), Methods Enzymol., 201, 287-304.
[Fitzgerald 2003] Fitzgerald, C.E.; Patel, S.B.; Becker, J.W.; Cameron, P.M.; Zaller, D.; Pikounis, V.B.; O'Keefe, S.J.; Scapin, G. Structural basis for p38alpha MAP kinase quinazolinone and pyridol-pyrimidine inhibitor specificity (2003), Nat. Struct. Biol., 10, 764-769.
[Zaman 2006] Zaman, G.J.; van der Lee, M.M.; Kok, J.J.; Nelissen, R.L.; Loomans, E.E. Enzyme fragment complementation binding assay for p38alpha mitogen-activated protein kinase to study the binding kinetics of enzyme inhibitors (2006), Assay Drug Dev. Technol., 4, 411-420.
[Patel 2008] Patel, R.; Lebrun, L.A.; Wang, S.; Howett, L.J.; Thompson, P.A.; Appleman, J.R.; Li, B. ATLAS - a high-throughput affinity-based screening technology for soluble proteins: technology application using p38 MAP kinase (2008), Assay Drug Dev. Technol., 6, 55-68.
[Hynes 2008] Hynes, J.; Wu, H.; Pitt, S.; Shen, D.R.; Zhang, R.; Schieven, G.L.; Gillooly, K.M.; Shuster, D.J.; Taylor, T.L.; Yang, X.; McIntyre, K.W.; McKinnon, M.; Zhang, H.; Marathe, P.H.; Doweyko, A.M.; Kish, K.; Kiefer, S.E.; Sack, J.S.; Newitt, J.A.; Barrish, J.C.; Dodd, J.; Leftheris, K. The discovery of (R)-2-(sec-butylamino)-N-(2-methyl-5-(methylcarbamoyl)phenyl) thiazole-5-carboxamide (BMS-640994)-A potent and efficacious p38alpha MAP kinase inhibitor (2008), Bioorg. Med. Chem. Lett., 18, 1762-1767.
[Liu 2008a] Liu, C.; Lin, J.; Pitt, S.; Zhang, R.F.; Sack, J.S.; Kiefer, S.E.; Kish, K.; Doweyko, A.M.; Zhang, H.; Marathe, P.H.; Trzaskos, J.; Mckinnon, M.; Dodd, J.H.; Barrish, J.C.; Schieven, G.L.; Leftheris, K. Benzothiazole based inhibitors of p38alpha MAP kinase (2008), Bioorg. Med. Chem. Lett., 18, 1874-1879.
[Cogan 2008] Cogan, D.A.; Aungst, R.; Breinlinger, E.C.; Fadra, T.; Goldberg, D.R.; Hao, M.H.; Kroe, R.; Moss, N.; Pargellis, C.; Qian, K.C.; Swinamer, A.D. Structure-based design and subsequent optimization of 2-tolyl-(1,2,3-triazol-1-yl-4-carboxamide) inhibitors of p38 MAP kinase (2008), Bioorg. Med. Chem. Lett., 18, 3251-3255.
[Kim 2008] Kim, D.K.; Lim, J.H.; Lee, J.A.; Dewang, P.M. Synthesis and biological evaluation of trisubstituted imidazole derivatives as inhibitors of p38alpha mitogen-activated protein kinase (2008), Bioorg. Med. Chem. Lett., 18, 4006-4010.
[Laufer 2008] Laufer, S.A.; Hauser, D.R.; Domeyer, D.M.; Kinkel, K.; Liedtke, A.J. Design, synthesis, and biological evaluation of novel tri- and tetrasubstituted imidazoles as highly potent and specific ATP-mimetic inhibitors of p38 MAP kinase: focus on optimized interactions with the enzymes surface-exposed front region (2008), J. Med. Chem., 51, 4122-4149.
[Shaw 2008] Shaw, D.; Wang, S.M.; Villasenor, A.G.; Tsing, S.; Walter, D.; Browner, M.F.; Barnett, J.; Kuglstatter, A. The crystal structure of JNK2 reveals conformational flexibility in the MAP kinase insert and indicates its involvement in the regulation of catalytic activity (2008), J. Mol. Biol., 383, 885-893.
[Humphries 2009] Humphries, P.S.; Lafontaine, J.A.; Agree, C.S.; Alexander, D.; Chen, P.; Do, Q.Q.; Li, L.Y.; Lunney, E.A.; Rajapakse, R.J.; Siegel, K.; Timofeevski, S.L.; Wang, T.; Wilhite, D.M. Synthesis and SAR of 4-substituted-2-aminopyrimidines as novel c-Jun N-terminal kinase (JNK) inhibitors (2009), Bioorg. Med. Chem. Lett., 19, 2099-2102.
[Shin 2009] Shin, Y.; Chen, W.; Habel, J.; Duckett, D.; Ling, Y.Y.; Koenig, M.; He, Y.; Vojkovsky, T.; LoGrasso, P.; Kamenecka, T.M. Synthesis and SAR of piperazine amides as novel c-jun N-terminal kinase (JNK) inhibitors (2009), Bioorg. Med. Chem. Lett., 19, 3344-3347.
[De 2009a] De, S.K.; Chen, L.H.; Stebbins, J.L.; Machleidt, T.; Riel-Mehan, M.; Dahl, R.; Chen, V.; Yuan, H.; Barile, E.; Emdadi, A.; Murphy, R.; Pellecchia, M. Discovery of 2-(5-nitrothiazol-2-ylthio)benzo[d]thiazoles as novel c-Jun N-terminal kinase inhibitors (2009), Bioorg. Med. Chem., 17, 2712-2717.
[De 2010] De, S.K.; Chen, V.; Stebbins, J.L.; Chen, L.H.; Cellitti, J.F.; Machleidt, T.; Barile, E.; Riel-Mehan, M.; Dahl, R.; Yang, L.; Emdadi, A.; Murphy, R.; Pellecchia, M. Synthesis and optimization of thiadiazole derivatives as a novel class of substrate competitive c-Jun N-terminal kinase inhibitors (2010), Bioorg. Med. Chem., 18, 590-596.
[Kamenecka 2009] Kamenecka, T.; Habel, J.; Duckett, D.; Chen, W.; Ling, Y.Y.; Frackowiak, B.; Jiang, R.; Shin, Y.; Song, X.; LoGrasso, P. Structure-activity relationships and X-ray structures describing the selectivity of aminopyrazole inhibitors for c-Jun N-terminal kinase 3 (JNK3) over p38 (2009), J. Biol. Chem., 284, 12853-12861.
[Karcher 2009] Karcher, S.C.; Laufer, S.A. Aza-analogue dibenzepinone scaffolds as p38 mitogen-activated protein kinase inhibitors: design, synthesis, and biological data of inhibitors with improved physicochemical properties (2009), J. Med. Chem., 52, 1778-1782.
[Lumeras 2009] Lumeras, W.; Caturla, F.; Vidal, L.; Esteve, C.; Balague, C.; Orellana, A.; Dominguez, M.; Roca, R.; Huerta, J.M.; Godessart, N.; Vidal, B. Design, synthesis, and structure-activity relationships of aminopyridine N-oxides, a novel scaffold for the potent and selective inhibition of p38 mitogen activated protein kinase (2009), J. Med. Chem., 52, 5531-5545.
[Peifer 2009] Peifer, C.; Abadleh, M.; Bischof, J.; Hauser, D.; Schattel, V.; Hirner, H.; Knippschild, U.; Laufer, S. 3,4-Diaryl-isoxazoles and -imidazoles as potent dual inhibitors of p38alpha mitogen activated protein kinase and casein kinase 1delta (2009), J. Med. Chem., 52, 7618-7630.
[Koch 2010] Koch, P.; Jahns, H.; Schattel, V.; Goettert, M.; Laufer, S. Pyridinylquinoxalines and pyridinylpyridopyrazines as lead compounds for novel p38 alpha mitogen-activated protein kinase inhibitors (2010), J. Med. Chem., 53, 1128-1137.
[Bardwell 2015] Bardwell, A.J.; Bardwell, L. Two hydrophobic residues can determine the specificity of mitogen-activated protein kinase docking interactions (2015), J. Biol. Chem., 290, 26661-26674.